8-amino-7-oxononanoate biosynthesis II

Source: MetaCyc pathway diagram

Processes:
1. a long-chain acyl-[acyl-carrier protein] + 2 a reduced flavodoxin + 3 O2 => 3 H2O + a pimeloyl-[acp] + 2 an oxidized flavodoxin + a 1-alkanal + H+
   catalysed by: BioI
2. a pimeloyl-[acp] + H+ + ala => 8-amino-7-oxononanoate + CO2 + acyl-carrier protein
   catalysed by: BioF

Identifier: PWY-7147
